Alpha 2 Beta 1 Integrin (Alpha 2 Beta 1 Integrin [plasma membrane])
Signalling relations curated in SPIKE. Organism: Homo sapiens.
Generated from Reactome Alpha_2_Beta_1_Integrin__plasma_membrane_1

Complex with members: ITGA2, ITGB1